Organism: Homo sapiens

Steps in order:

Reaction 1: Oxysterol binds to the UGT1A3 gene:LXR:RXR:NCOR complex
Equation: LXR ligand + UGT1A3 gene:LXR:RXR:NCOR → UGT1A3 gene:LXR:RXR:LXR ligand:NCOR
Location: nucleoplasm
UDP Glucuronosyltransferase Family 1 Member A3 (UGT1A3) is an enzyme that
catalyzes the C24-glucuronidation of the primary bile acid (chenodeoxycholic acid, CDCA) and secondary bile acid (lithocholic acid, LCA). In human hepatoma HepG2 cells, an NR1H2,3 (liver X receptor, LXR) agonist T0901317 induced UGT1A3 expression in a dose- and time-dependent manner (Verreault M et al. 2006). Endogenous NR1H2,3 (LXR) agonists were also investigated by measuring UGT1A3 expression in HepG2 cells treated with 22R-hydroxycholesterol or 24S-hydroxycholesterol. Although the strongest increase in UGT1A3 mRNA levels was reached in the presence of T0901317, 24S-hydroxycholesterol treatment produced a significant induction of UGT1A3 expression, whereas 22R-hydroxycholesterol displayed no significant effects. Furthermore, UGT1A3 gene induction occured through binding of the LXRalpha:RXRalpha heterodimer to a functional LXR response element (LXRE) which was identified in the proximal part of the UGT1A3 promoter gene by site-directed mutagenesis, electrophoretic mobility shift assays and chromatin immunoprecipitation experiments (Verreault M et al. 2006).
Where:
  LXR ligand = any of 24(S),25-EC, 22R-hydroxycholesterol, Cerebrosterol, 27-OH-CHOL
  24(S),25-EC = 24(S),25-epoxycholesterol
  22R-hydroxycholesterol = (22R)-22-hydroxycholesterol
  Cerebrosterol = (24S)-24-hydroxycholesterol
  27-OH-CHOL = (25R)-cholest-5-ene-3beta,26-diol
  UGT1A3 gene:LXR:RXR:NCOR = complex of UGT1A3 gene, LXR:RXR, NCOR1, NCOR2
  LXR:RXR = any of NR1H2:RXRA, NR1H3:RXRB, NR1H3:RXRA
  NR1H2:RXRA = complex of RXRA, NR1H2
  NR1H3:RXRB = complex of RXRB, NR1H3
  NR1H3:RXRA = complex of RXRA, NR1H3
  NCOR1, NCOR2 = any of NCOR1, NCOR2
  UGT1A3 gene:LXR:RXR:LXR ligand:NCOR = complex of UGT1A3 gene, LXR:RXR, LXR ligand, NCOR1, NCOR2
Evidence (PubMed): 16871576
Leads to: step 2

Reaction 2: Co-repressor complex dissociates from the transcription unit of the UGT1A3 gene
Equation: UGT1A3 gene:LXR:RXR:LXR ligand:NCOR → NCOR1, NCOR2 + UGT1A3 gene:LXR:RXR:LXR ligand
Location: nucleoplasm
In transient transfection assays performed in human hepatoma HepG2 cells, NR1H3 (LXR alpha) was found to interact with the nuclear receptor corepressor (NCOR) and nuclear receptor coactivator 1 (NCOA1 or SRC1) to regulate the UGT1A3 gene promoter (Verreault M et al. 2006). In the unliganded state, LXR:RXR heterodimers are bound to DNA response elements in association with co-repressor complexes resulting in repression of target genes (Wagner BL et al. 2003). Ligand binding to LXR induces conformational changes leading to release of co-repressor complexes and recruitment of co-activator complexes and transcription of target genes.
Where:
  UGT1A3 gene:LXR:RXR:LXR ligand = complex of UGT1A3 gene, LXR:RXR, LXR ligand
Evidence (PubMed): 12897148, 22541735, 16871576
Leads to: step 3

Reaction 3: NCOA1 binds the UGT1A3 gene:LXR:RXR:LXR ligand complex
Equation: NCOA1 + UGT1A3 gene:LXR:RXR:LXR ligand → UGT1A3 gene:LXR:RXR:LXR ligand:NCOA1
Location: nucleoplasm
In transient transfection assays performed in human hepatoma HepG2 cells, NR1H3 (LXR alpha) was found to interact with the NCOA1 (SRC1) and NCOR cofactors to regulate the UGT1A3 gene promoter (Verreault M et al. 2006). Unliganded LXR:RXR actively suppresses transcription by recruiting the co-repressor NCOR complex. Agonist binding induces dissociation of the co-repressor, which results in moderate stimulation of transcription and later recruits co-activators such as NCOA1 leading to maximal stimulation of transcription.
Where:
  UGT1A3 gene:LXR:RXR:LXR ligand:NCOA1 = complex of UGT1A3 gene, LXR:RXR, LXR ligand, NCOA1
Evidence (PubMed): 16871576
Leads to: step 4

Reaction 4: Expression of UGT1A3
Equation: UGT1A3 gene [nucleoplasm] → UGT1A3 [endoplasmic reticulum membrane]
Activated by: UGT1A3 gene:LXR:RXR:LXR ligand:NCOA1 [nucleoplasm]
The UGT1A3 gene is transcribed to yield mRNA and the mRNA is translated to yield protein.
Evidence (PubMed): 16871576

Reaction 5: LXR binds the FABP6 gene
Equation: FABP6 gene + LXR:RXR + LXR ligand → NR1H2,3:RXR:NR1H2,3 ligand:FABP6 gene
Location: nucleoplasm
The ileal bile acid-binding protein (I-BABP, also known as FABP6) is a 14 kDa soluble bile acid (BA) carrier protein which belongs to the fatty acid-binding protein (FABP) family. FABP6 gene expression was directly up-regulated by liver X-receptor α (LXRα or NR1H3) and LXRβ (NR1H2) in human enterocyte-like Caco-2 cells when the cells were transiently cotransfected with a FABP6 promoter fragment cloned upstream of the CAT reporter gene and expression vectors for NR1H3 or NR1H2 and retinoid X receptor α (RXRα) (Landrier JF et al. 2003). Electrophoretic mobility shift assays demonstrated that the NR1H3:RXR heterodimer specifically recognized a farnesoid X‐receptor‐responsive element (FXRE) which functioned as an LXR responsive element (LXRE) in the promoter of FABP6 gene (Landrier JF et al. 2003). Similar data have been reported for the PLTP gene suggesting that the FXRE sequence can function as an LXR‐binding site in different genes (Landrier JF et al. 2002). FABP6 gene expression can be also up-regulated by sterol sensors such as farnesoid X receptor (FXR, NR1H4) or sterol-responsive element-binding protein 1c (SREBP1c) (Mak PA et al. 2002; Landrier JF et al. 2002; Zaghini I et al. 2002).
Where:
  NR1H2,3:RXR:NR1H2,3 ligand:FABP6 gene = complex of FABP6 gene, LXR:RXR, LXR ligand
Evidence (PubMed): 14572640, 12454263, 11684682, 12479580
Leads to: step 6

Reaction 6: Expression of FABP6 regulated by NR1H2,3
Equation: FABP6 gene [nucleoplasm] → FABP6 [cytosol]
Activated by: NR1H2,3:RXR:NR1H2,3 ligand:FABP6 gene [nucleoplasm]
The ileal bile acid-binding protein (I-BABP, also known as FABP6) is encoded by FABP6 gene. FABP6 is a 14 kDa cytosolic protein which binds bile acids with a high affinity. FABP6 gene expression was directly up-regulated by liver X-receptor α (LXRα or NR1H3) and LXRβ (NR1H2) in human enterocyte-like Caco-2 cells when the cells were transiently cotransfected with a FABP6 promoter fragment cloned upstream of the CAT reporter gene and expression vectors for NR1H3 or NR1H2 and retinoid X receptor α (RXRα) (Landrier JF et al. 2003). Electrophoretic mobility shift assays demonstrated that the NR1H3:RXR heterodimer specifically recognized a farnesoid X‐receptor‐responsive element (FXRE) which functioned as an LXR responsive element (LXRE) in the promoter of FABP6 gene (Landrier JF et al. 2003). Similar data have been reported for the PLTP gene suggesting that the FXRE sequence can function as an LXR‐binding site in different genes (Mak PA et al. 2002). Besides, FABP6 gene expression can be indirectly up-regulated by cholesterol through the activation of sterol-responsive element-binding protein 1c (SREBP1c) by liver X-receptors (Zaghini I et al. 2002).
Evidence (PubMed): 14572640, 12454263, 11684682

Members (9): FABP6, NCOA1, NCOR1, NCOR2, NR1H2, NR1H3, RXRA, RXRB, UGT1A3

These steps make up the pathway: LXRs regulate gene expression to control bile acid homeostasis
Reactome R-HSA-9623433

Part of: LXR-mediated signaling

Liver X receptors NR1H3 (LXR alpha) and NR1H2 (LXR beta) are sterol-responsive transcription factors that become activated upon the engagement with their cognate oxysterol ligands. Besides inducing a genetic program aimed to reduce the cellular sterol load, ligand-activated NR1H2 & NR1H3 also modulate the expression and activity of genes controlling bile acid synthesis, transport and metabolism such as bile acid-glucuronidating enzyme UGT1A3 which converts hydrophobic bile acids into polar metabolites that can be excreted in the urine (Verreault M et al. 2006).
Evidence (PubMed): 14572640, 16871576